Category: Familial ventricular tachycardia
Organism: Homo sapiens
Source: DisGeNet, disease

Members (5):
- CALM1, CASQ2, GNAI2, RYR2, TECRL